Ornithine lipid
KEGG compound C21672

[Properties]
* Formula: C9H14N2O5R2

[Reactions]
* 3 S-Adenosyl-L-methionine + Ornithine lipid <=> 3 S-Adenosyl-L-homocysteine + N,N,N-Trimethylornithine lipid (R11797, EC 2.1.1.344)
* S-Adenosyl-L-methionine + Ornithine lipid <=> S-Adenosyl-L-homocysteine + N-Methylornithine lipid (R11798, EC 2.1.1.344)
* Ornithine lipid + 2-Oxoglutarate + Oxygen <=> 2-Hydroxyornithine lipid + Succinate + CO2 (R11948, EC 1.14.11.58)
* Lyso-ornithine lipid + Acyl-[acyl-carrier protein] <=> Ornithine lipid + Acyl-carrier protein (R12086, EC 2.3.1.270)

[Comment]
* Generic compound in reaction hierarchy

[Cross-references]
* PubChem: 350078249
